MNXR110662: naphthalene,NADH:oxygen oxidoreductase (1,2-hydroxylating)

Reaction: NADH (MNXM10) + H(+) (MNXM1) + 2-methylnaphthalene (MNXM5477) + O2 (MNXM735438) = (1R,2S)-7-methyl-1,2-dihydronaphthalene-1,2-diol (MNXM7179) + NAD(+) (MNXM8)
Mass and charge balanced.
Compounds:
- NADH (MNXM10; chebi:57945), C21H27N7O14P2, charge -2, SMILES NC(=O)C1=CN([C@@H]2O[C@H](COP(=O)([O-])OP(=O)([O-])OC[C@H]3O[C@@H](N4C=NC5=C4N=CN=C5N)[C@H](O)[C@@H]3O)[C@@H](O)[C@H]2O)C=CC1
- H(+) (MNXM1; mnx:PROTON), H, charge 1, SMILES [H+]
- 2-methylnaphthalene (MNXM5477; chebi:50720), C11H10, charge 0, SMILES CC1=CC2=CC=CC=C2C=C1
- O2 (MNXM735438; chebi:15379), O2, charge 0, SMILES O=O
- (1R,2S)-7-methyl-1,2-dihydronaphthalene-1,2-diol (MNXM7179; chebi:192696), C11H12O2, charge 0, SMILES CC1=CC2=C(C=C1)C=C[C@H](O)[C@@H]2O
- NAD(+) (MNXM8; chebi:57540), C21H26N7O14P2, charge -1, SMILES NC(=O)C1=CC=C[N+]([C@@H]2O[C@H](COP(=O)([O-])OP(=O)([O-])OC[C@H]3O[C@@H](N4C=NC5=C4N=CN=C5N)[C@H](O)[C@@H]3O)[C@@H](O)[C@H]2O)=C1
EC numbers: 1.14.12.12 (naphthalene 1,2-dioxygenase)

The same reaction in each source database:
- KEGG R06937 (naphthalene,NADH:oxygen oxidoreductase (1,2-hydroxylating)): 2-Methylnaphthalene + Oxygen + NADH + H+ <=> cis-1,2-Dihydroxy-1,2-dihydro-7-methylnaphthalene + NAD+
- ModelSEED rxn04746 (naphthalene,NADH:oxygen oxidoreductase (1,2-hydroxylating); R06937): NADH + O2 + H+ + 2-Methylnaphthalene = NAD + cis-1,2-Dihydroxy-1,2-dihydro-7-methylnaphthalene
